Releasing, Apoptosis-Inducing Factor (AIF)
Key event 2031, AOP-Wiki

Level of organisation: Molecular

Part of:
- Toxicological mechanisms of hepatocyte apoptosis through the PARP1 dependent cell death pathway (AOP 423, as key event)